MNXR94964: 3-oxoacyl-[acyl-carrier-protein] synthase (n-C8:0)

Reaction: CO2 (MNXM13) + 3-Oxooctanoyl-[acyl-carrier protein] (MNXM728608) + acyl carrier protein = Hexanoyl-[acp] (MNXM728619) + carboxyacetyl-[acyl-carrier protein] (MNXM731937)
Not balanced or not checked.
Compounds:
- CO2 (MNXM13; chebi:16526), CO2, charge 0, SMILES O=C=O
- 3-Oxooctanoyl-[acyl-carrier protein] (MNXM728608; biggM:3ooctACP), C19H33N2O9PS*, charge -1, SMILES [*]OP(=O)([O-])OCC(C)(C)C(O)C(=O)NCCC(=O)NCCSC(=O)CC(=O)CCCCC
- acyl carrier protein (named as in the source reaction)
- Hexanoyl-[acp] (MNXM728619; chebi:5704), C6H11OS*, charge 0, SMILES [*]SC(=O)CCCCC
- carboxyacetyl-[acyl-carrier protein] (MNXM731937; chebi:17330), C3H3O3S*, charge 0, SMILES [*]SC(=O)CC(=O)O
EC numbers: 2.3.1.86 (fatty-acyl-CoA synthase system)

The same reaction in each source database:
- BiGG 3OAS80 (3-oxoacyl-[acyl-carrier-protein] synthase (n-C8:0)): 3-Oxooctanoyl-[acyl-carrier protein] + Acyl carrier protein + CO2 CO2 = H+ + Hexanoyl-ACP (n-C6:0ACP) + Malonyl-[acyl-carrier protein]
- BiGG 3OAS80_1 (3-oxoacyl-[acyl-carrier-protein] synthase (n-C8:0)): 3-Oxooctanoyl-[acyl-carrier protein] + Acyl carrier protein + CO2 CO2 = Hexanoyl-ACP (n-C6:0ACP) + Malonyl-[acyl-carrier protein]
- BiGG 3OAS80_h (3-oxoacyl-[acyl-carrier-protein] synthase (n-C8:0)): 3-Oxooctanoyl-[acyl-carrier protein] + Acyl carrier protein + CO2 CO2 = H+ + Hexanoyl-ACP (n-C6:0ACP) + Malonyl-[acyl-carrier protein]
- BiGG 3OAS80_m (3-oxoacyl-[acyl-carrier-protein] synthase (C8:0 forming)(mitochondrial)): Acyl carrier protein + CO2 CO2 + 3-Oxooctanoyl-[acyl-carrier protein] = H+ + Malonyl-[acyl-carrier protein] + Hexanoyl-ACP (n-C6:0ACP)
